MNXR175913: RXN-11094.c

Reaction: (Araf)64(Galf)30-Rha-GlcNAc-P-P-C50 + 31 trans,octa-cis-decaprenylphospho-beta-D-arabinofuranose = 31 trans,octa-cis-decaprenyl phosphate + mycobacterial arabinogalactan containing extended alpha(1->3) arabinofuran linkages
Not balanced or not checked.
Compounds:
- (Araf)64(Galf)30-Rha-GlcNAc-P-P-C50 (MNXM1371053; seedM:cpd23214), C409H667NO298P2, charge -2, SMILES C/C=C(/C)CC/C=C(/C)CC/C=C(/C)CC/C=C(/C)CC/C=C(/C)CC/C=C(/C)CC/C=C(/C)CC/C=C(/C)CC/C=C(\C)CC/C=C(\C)COP(=O)([O-])OP(=O)([O-])O[C@@H]1O[C@H](CO)[C@@H](O[C@@H]2O[C@@H](C)[C@H](O[C@@H]3OC([C@@H](CO)O[C@@H]4OC([C@H](O)CO[C@@H]5OC([C@@H](CO)O[C@@H]6OC([C@@H](CO[C@@H]7OC([C@@H](CO)O[C@@H]8OC([C@@H](CO[C@@H]9OC([C@@H](CO)O[C@@H]%10OC([C@@H](CO[C@@H]%11OC([C@@H](CO)O[C@@H]%12OC([C@H](O)CO[C@@H]%13OC([C@@H](CO)OC%14OC([C@H](O)CO[C@@H]%15OC([C@@H](CO)O[C@@H]%16OC([C@H](O)CO[C@@H]%17OC([C@@H](CO)O[C@@H]%18OC([C@H](O)CO[C@@H]%19OC([C@@H](CO)O[C@@H]%20OC([C@H](O)CO[C@@H]%21OC([C@@H](CO)O[C@@H]%22OC([C@H](O)CO[C@@H]%23OC([C@@H](CO)O[C@@H]%24OC([C@H](O)CO[C@@H]%25OC([C@@H](CO)O[C@@H]%26OC([C@H](O)CO[C@@H]%27OC([C@@H](CO)O[C@@H]%28OC([C@H](O)CO[C@@H]%29OC([C@@H](CO)O[C@@H]%30OC([C@H](O)CO[C@@H]%31OC([C@@H](CO)O[C@@H]%32OC([C@H](O)CO)[C@H](O)[C@H]%32O)[C@H](O)[C@H]%31O)[C@H](O)[C@H]%30O)[C@H](O)[C@H]%29O)[C@H](O)[C@H]%28O)[C@H](O)[C@H]%27O)[C@H](O)[C@H]%26O)[C@H](O)[C@H]%25O)[C@H](O)[C@H]%24O)[C@H](O)[C@H]%23O)[C@H](O)[C@H]%22O)[C@H](O)[C@H]%21O)[C@H](O)[C@H]%20O)[C@H](O)[C@H]%19O)[C@H](O)[C@H]%18O)[C@H](O)[C@H]%17O)[C@H](O)[C@H]%16O)[C@H](O)[C@H]%15O)[C@H](O)C%14=O)[C@H](O)[C@H]%13O)[C@H](O)[C@H]%12O)[C@H](O)[C@H]%11O)OC%11O[C@H](COC%12O[C@H](COC%13O[C@H](COC%14O[C@H](COC%15O[C@H](COC%16O[C@H](COC%17O[C@H](COC%18O[C@H](COC%19O[C@H](COC%20O[C@H](CO)[C@@H](O)[C@@H]%20O)[C@@H](O)[C@@H]%19O)[C@@H](O)[C@@H]%18O)[C@@H](O)[C@@H]%17O)[C@@H](O)[C@@H]%16O)[C@@H](O[C@H]%16O[C@H](CO)[C@@H](O)[C@@H]%16O)[C@@H]%15O)[C@@H](O)[C@@H]%14O)[C@@H](O)[C@@H]%13O)[C@@H](O)[C@@H]%12O)[C@@H](O)[C@@H]%11O)[C@H](O)[C@H]%10O)[C@H](O)[C@H]9O)OC9O[C@H](COC%10O[C@H](COC%11O[C@H](COC%12O[C@H](COC%13O[C@H](COC%14O[C@H](COC%15O[C@H](COC%16O[C@H](COC%17O[C@H](COC%18O[C@H](CO)[C@@H](O)[C@@H]%18O)[C@@H](O)[C@@H]%17O)[C@@H](O)[C@@H]%16O)[C@@H](O)[C@@H]%15O)[C@@H](O)[C@@H]%14O)[C@@H](OC%14O[C@H](CO)[C@@H](O)[C@@H]%14O)[C@@H]%13O)[C@@H](O)[C@@H]%12O)[C@@H](O)[C@@H]%11O)[C@@H](O)[C@@H]%10O)[C@@H](O)[C@@H]9O)[C@H](O)[C@H]8O)[C@H](O)[C@H]7O)OC7O[C@H](COC8O[C@H](COC9O[C@H](COC%10O[C@H](COC%11O[C@H](COC%12O[C@H](COC%13O[C@H](COC%14O[C@H](COC%15O[C@H](COC%16O[C@H](CO)[C@@H](O)[C@@H]%16O)[C@@H](O)[C@@H]%15O)[C@@H](O)[C@@H]%14O)[C@@H](O)[C@@H]%13O)[C@@H](O)[C@@H]%12O)[C@@H](OC%12O[C@H](CO)[C@@H](O)[C@@H]%12O)[C@@H]%11O)[C@@H](O)[C@@H]%10O)[C@@H](O)[C@@H]9O)[C@@H](O)[C@@H]8O)[C@@H](O)[C@@H]7O)[C@H](O)[C@H]6O)[C@H](O)[C@H]5O)[C@H](O)[C@H]4O)[C@H](O)[C@H]3O)[C@@H](O)[C@H]2O)[C@H](O)[C@H]1NC(C)=O
- trans,octa-cis-decaprenylphospho-beta-D-arabinofuranose (MNXM1372587; chebi:65066), C55H90O8P, charge -1, SMILES CC(C)=CCC/C(C)=C/CC/C(C)=C\CC/C(C)=C\CC/C(C)=C\CC/C(C)=C\CC/C(C)=C\CC/C(C)=C\CC/C(C)=C\CC/C(C)=C\COP(=O)([O-])O[C@@H]1O[C@H](CO)[C@@H](O)[C@@H]1O
- trans,octa-cis-decaprenyl phosphate (MNXM1371455; chebi:65079), C50H81O4P, charge -2, SMILES CC(C)=CCC/C(C)=C/CC/C(C)=C\CC/C(C)=C\CC/C(C)=C\CC/C(C)=C\CC/C(C)=C\CC/C(C)=C\CC/C(C)=C\CC/C(C)=C\COP(=O)([O-])[O-]
- mycobacterial arabinogalactan containing extended alpha(1->3) arabinofuran linkages (MNXM727398; seedM:cpd23219), C519H843NO386P2, charge -2, SMILES C/C=C(/C)CC/C=C(/C)CC/C=C(/C)CC/C=C(/C)CC/C=C(/C)CC/C=C(/C)CC/C=C(/C)CC/C=C(/C)CC/C=C(\C)CC/C=C(\C)COP(=O)([O-])OP(=O)([O-])O[C@@H]1O[C@H](CO)[C@@H](O[C@@H]2O[C@@H](C)[C@H](O[C@@H]3OC([C@@H](CO)O[C@@H]4OC([C@H](O)CO[C@@H]5OC([C@@H](CO)O[C@@H]6OC([C@@H](CO[C@@H]7OC([C@@H](CO)O[C@@H]8OC([C@@H](CO[C@@H]9OC([C@@H](CO)O[C@@H]%10OC([C@@H](CO[C@@H]%11OC([C@@H](CO)O[C@@H]%12OC([C@H](O)CO[C@@H]%13OC([C@@H](CO)OC%14OC([C@H](O)CO[C@@H]%15OC([C@@H](CO)O[C@@H]%16OC([C@H](O)CO[C@@H]%17OC([C@@H](CO)O[C@@H]%18OC([C@H](O)CO[C@@H]%19OC([C@@H](CO)O[C@@H]%20OC([C@H](O)CO[C@@H]%21OC([C@H](CO)O[C@@H]%22OC([C@H](O)CO[C@@H]%23OC([C@@H](CO)O[C@@H]%24OC([C@H](O)CO[C@@H]%25OC([C@@H](CO)O[C@@H]%26OC([C@H](O)CO[C@@H]%27OC([C@@H](CO)O[C@@H]%28OC([C@H](O)CO[C@@H]%29OC([C@@H](CO)O[C@@H]%30OC([C@H](O)CO[C@@H]%31OC([C@@H](CO)O[C@@H]%32OC([C@H](O)CO)[C@H](O)[C@H]%32O)[C@H](O)[C@H]%31O)[C@H](O)[C@H]%30O)[C@H](O)[C@H]%29O)[C@H](O)[C@H]%28O)[C@H](O)[C@H]%27O)[C@H](O)[C@H]%26O)[C@H](O)[C@H]%25O)[C@H](O)[C@H]%24O)[C@H](O)[C@H]%23O)[C@H](O)[C@H]%22O)[C@H](O)[C@H]%21O)[C@H](O)[C@H]%20O)[C@H](O)[C@H]%19O)[C@H](O)[C@H]%18O)[C@H](O)[C@H]%17O)[C@H](O)[C@H]%16O)[C@H](O)[C@H]%15O)[C@H](O)C%14=O)[C@H](O)[C@H]%13O)[C@H](O)[C@H]%12O)[C@H](O)[C@H]%11O)OC%11O[C@H](COC%12O[C@H](COC%13O[C@H](COC%14O[C@H](COC%15O[C@H](COC%16O[C@H](COC%17O[C@H](COC%18O[C@H](COC%19O[C@H](COC%20O[C@H](COC%21O[C@H](COC%22O[C@H](COC%23O[C@H](COC%24O[C@H](COC%25O[C@H](COC%26O[C@H](COC%27O[C@H](COC%28O[C@H](CO)[C@@H](O)[C@@H]%28O)[C@@H](O)[C@@H]%27O)[C@@H](O)[C@@H]%26O)[C@@H](O)[C@@H]%25O)[C@@H](O)[C@@H]%24O)[C@@H](O)[C@@H]%23O)[C@@H](O)[C@@H]%22O)[C@@H](O)[C@@H]%21O)[C@@H](O)[C@@H]%20O)[C@@H](O)[C@@H]%19O)[C@@H](O)[C@@H]%18O)[C@@H](O)[C@@H]%17O)[C@@H](O)[C@@H]%16O)[C@@H](O)[C@@H]%15O)[C@@H](O)[C@@H]%14O)[C@@H](O)[C@@H]%13O)[C@@H](O)[C@@H]%12O)[C@@H](O)[C@@H]%11O)[C@H](O)[C@H]%10O)[C@H](O)[C@H]9O)OC9O[C@H](COC%10O[C@H](COC%11O[C@H](COC%12O[C@H](COC%13O[C@H](COC%14O[C@H](COC%15O[C@H](COC%16O[C@H](COC%17O[C@H](COC%18O[C@H](COC%19O[C@H](COC%20O[C@H](COC%21O[C@H](COC%22O[C@H](COC%23O[C@H](COC%24O[C@H](COC%25O[C@H](COC%26O[C@H](CO)[C@@H](O)[C@@H]%26O)[C@@H](O)[C@@H]%25O)[C@@H](O)[C@@H]%24O)[C@@H](O)[C@@H]%23O)[C@@H](O)[C@@H]%22O)[C@@H](O)[C@@H]%21O)[C@@H](O)[C@@H]%20O)[C@@H](O)[C@@H]%19O)[C@@H](O)[C@@H]%18O)[C@@H](O)[C@@H]%17O)[C@@H](O)[C@@H]%16O)[C@@H](O)[C@@H]%15O)[C@@H](O)[C@@H]%14O)[C@@H](O)[C@@H]%13O)[C@@H](O)[C@@H]%12O)[C@@H](O)[C@@H]%11O)[C@@H](O)[C@@H]%10O)[C@@H](O)[C@@H]9O)[C@H](O)[C@H]8O)[C@H](O)[C@H]7O)OC7O[C@H](COC8O[C@H](COC9O[C@H](COC%10O[C@H](COC%11O[C@H](COC%12O[C@H](COC%13O[C@H](COC%14O[C@H](COC%15O[C@H](COC%16O[C@H](COC%17O[C@H](COC%18O[C@H](COC%19O[C@H](COC%20O[C@H](COC%21O[C@H](COC%22O[C@H](COC%23O[C@H](COC%24O[C@H](CO)[C@@H](O)[C@@H]%24O)[C@@H](O)[C@@H]%23O)[C@@H](O)[C@@H]%22O)[C@@H](O)[C@@H]%21O)[C@@H](O)[C@@H]%20O)[C@@H](O)[C@@H]%19O)[C@@H](O)[C@@H]%18O)[C@@H](O)[C@@H]%17O)[C@@H](O)[C@@H]%16O)[C@@H](O)[C@@H]%15O)[C@@H](O)[C@@H]%14O)[C@@H](O)[C@@H]%13O)[C@@H](O)[C@@H]%12O)[C@@H](OC%12O[C@H](CO)[C@@H](O)[C@@H]%12O)[C@@H]%11O)[C@@H](O)[C@@H]%10O)[C@@H](O)[C@@H]9O)[C@@H](O)[C@@H]8O)[C@@H](O)[C@@H]7O)[C@H](O)[C@H]6O)[C@H](O)[C@H]5O)[C@H](O)[C@H]4O)[C@H](O)[C@H]3O)[C@@H](O)[C@H]2O)[C@H](O)[C@H]1NC(C)=O

The same reaction in each source database:
- ModelSEED rxn21397 (RXN-11094.c): 31 decaprenylphosphoryl-beta-D-arabinofuranose + (Araf)64(Galf)30-Rha-GlcNAc-P-P-C50 = 31 Decaprenol phosphate + mycobacterial arabinogalactan containing extended alpha(1->3) arabinofuran linkages
